Disease: Polyneuropathy, hearing loss, ataxia, retinitis pigmentosa, and cataract
KEGG disease H01115
Category: Neurodegenerative disease

Polyneuropathy, hearing loss, ataxia, retinitis pigmentosa, and cataract (PHARC) is a progressive, autosomal-recessive, neurodegenerative disease marked by early-onset cataract and hearing loss, retinitis pigmentosa, and involvement of both the central and peripheral nervous systems, including demyelinating sensorimotor polyneuropathy and cerebellar ataxia. Mutations in the ABHD12 gene cause PHARC disease.

## Genes
ABHD12 (abhydrolase domain containing 12, lysophospholipase)

## Cross-references
MeSH: C567203
OMIM: 612674

## References
Fiskerstrand T et al. Mutations in ABHD12 cause the neurodegenerative disease PHARC: An inborn error of endocannabinoid metabolism. Am J Hum Genet 87:410-7 (2010) doi:10.1016/j.ajhg.2010.08.002
